Candidate Homo sapiens genes, from OCR of the figure and alias matching: NODAL, SMAD2, SMAD3, SMAD4

Caption: (1) Unmethylated Lefty gene permits high-level expression of Lefty by human embryonic stem cells (hESCs). (2) High methylation status of the Lefty gene in nonembryonic human adult stem cells (hSCs) and in human trophoblast cells may be responsible for the poorly detectable levels (dashed arrow) of Lefty in these cells. (3) hESC-derived Lefty is capable of inhibiting Nodal signaling by preventing Nodal from forming an active receptor complex with Cripto-1-Alk4/7-ActRIIB, necessary for proper Smad2/3/4-dependent downstream signaling. (4) Since the Lefty gene is also highly methylated in human aggressive melanoma cells (C8161), it is unlikely that the hESC microenvironment can induce Lefty expression in these cells. (5) miR-302a expressed in human aggressive melanoma cells after exposure to the hESC microenvironment can target and reduce Notch4 expression. (6) Binding of the γ-secretase (γ-SC) cleavage product, NICD, with an activator complex and the CBF-1/Su (H)/LAG-2 (CSL) transcription factor leads to induction of target genes, including Nodal. Since this Notch signaling can regulate Nodal expression during development, the interruption of this pathway could negatively affect Nodal expression in human melanoma cells. Epigenomic regulation of Nodal signaling by hESC-derived factors via miR302a or other miRNAs (7) would represent an alternate mechanism by which the hESC microenvironment could reprogram the aggressive phenotype of human aggressive melanoma. hSC: Human adult stem cell; NICD: Notch intracellular domain.
Paper: Epigenetically reprogramming metastatic tumor cells with an embryonic microenvironment. Fabricio F Costa, et al. Epigenomics. ;1(2):387-398. PMC2872497, F4
Pathway figure: Epigenetically reprogramming metastatic tumor cells with an embryonic microenvironment
